Ergosterol biosynthesis in Verticillium dahliae (strain VdLs.17 / ATCC MYA-4575 / FGSC 10137) (Verticillium wilt)

Class: Steroid metabolism

Sub-pathway: ergosterol from zymosterol
Step 2 of 5: C-8 sterol isomerase ERG2, gene ERG2, UniProt G2WU90, EC 5.-.-.-
  fecosterol => episterol [RHEA:33435]
  Location: Endoplasmic reticulum membrane; Single-pass membrane protein
  Evidence for the pathway: by similarity
